Ccdc88a (MGI:MGI:1925177)
GO-CAM causal activity model. Organism: Mus musculus.

Annotated activities:
- Ccdc88a has protein binding; input Clasp2 [PMID 24211587]
Other statements:
- Ccdc88a (located in cell leading edge (part of neuron)) [PMID 24211587]